Organism: Escherichia coli K-12 MG1655
EC: 2.7.8.-
Location: Cell inner membrane; Multi-pass membrane protein
General function: Involved in phosphotransferase activity, for other substituted phosphate groups
Specific function: Catalyzes the reversible phosphatidyl group transfer from one phosphatidylglycerol molecule to another to form cardiolipin (CL) (diphosphatidylglycerol) and glycerol. Affects resistance to the gyrase inhibitor novobiocin

Pathways
phospholipid biosynthesis (CL(10:0(3-OH)/10:0/10:0(3-OH)/10:0)) (PW001899); phospholipid biosynthesis (CL(10:0(3-OH)/12:0(3-OH)/10:0(3-OH)/12:0(3-OH))) (PW001900); phospholipid biosynthesis (CL(10:0(3-OH)/12:0/10:0(3-OH)/12:0)) (PW001901); phospholipid biosynthesis (CL(10:0(3-OH)/15:0cyclo/10:0(3-OH)/15:0cyclo)) (PW001902); phospholipid biosynthesis (CL(10:0(3-OH)/16:0/10:0(3-OH)/16:0)) (PW001904); phospholipid biosynthesis (CL(10:0(3-OH)/16:1(9Z)/10:0(3-OH)/16:1(9Z))) (PW001903); phospholipid biosynthesis (CL(10:0(3-OH)/17:0cycw7c/10:0(3-OH)/17:0cycw7c)) (PW001906); phospholipid biosynthesis (CL(10:0(3-OH)/19:0cycv8c/10:0(3-OH)/19:0cycv8c)) (PW001908); phospholipid biosynthesis (CL(10:0(3-OH)/19:iso/10:0(3-OH)/19:iso)) (PW001909); phospholipid biosynthesis (CL(10:0/10:0(3-OH)/10:0/10:0(3-OH))) (PW001910); phospholipid biosynthesis (CL(10:0/12:0(3-OH)/10:0/12:0(3-OH))) (PW001911); phospholipid biosynthesis (CL(12:0(3-OH)/10:0(3-OH)/12:0(3-OH)/10:0(3-OH))) (PW001913); phospholipid biosynthesis (CL(12:0(3-OH)/10:0/12:0(3-OH)/10:0)) (PW001914); phospholipid biosynthesis (CL(12:0(3-OH)/14:0(3-OH)/12:0(3-OH)/14:0(3-OH))) (PW001918); phospholipid biosynthesis (CL(12:0(3-OH)/14:0/12:0(3-OH)/14:0)) (PW001919); phospholipid biosynthesis (CL(12:0(3-OH)/15:0/12:0(3-OH)/15:0)) (PW001920); phospholipid biosynthesis (CL(12:0(3-OH)/15:0cyclo/12:0(3-OH)/15:0cyclo)) (PW001921); phospholipid biosynthesis (CL(12:0(3-OH)/17:0cycw7c/12:0(3-OH)/17:0cycw7c)) (PW001922); phospholipid biosynthesis (CL(12:0(3-OH)/18:1(9Z)/12:0(3-OH)/18:1(9Z))) (PW001924); phospholipid biosynthesis (CL(12:0(3-OH)/19:0cycv8c/12:0(3-OH)/19:0cycv8c)) (PW001925); phospholipid biosynthesis (CL(12:0(3-OH)/19:iso/12:0(3-OH)/19:iso)) (PW001926); phospholipid biosynthesis (CL(12:0/10:0(3-OH)/12:0/10:0(3-OH))) (PW001928); phospholipid biosynthesis (CL(12:0/12:0/12:0/12:0)) (PW001930); phospholipid biosynthesis (CL(12:0/14:0(3-OH)/12:0/14:0(3-OH))) (PW001931); phospholipid biosynthesis (CL(12:0/19:iso/12:0/19:iso)) (PW001933); phospholipid biosynthesis (CL(14:0(3-OH)/12:0(3-OH)/14:0(3-OH)/12:0(3-OH))) (PW001934); phospholipid biosynthesis (CL(14:0(3-OH)/12:0/14:0(3-OH)/12:0)) (PW001935); phospholipid biosynthesis (CL(14:0(3-OH)/16:1(9Z)/14:0(3-OH)/16:1(9Z))) (PW001939); phospholipid biosynthesis (CL(14:0(3-OH)/17:0cycw7c/14:0(3-OH)/17:0cycw7c)) (PW001941); phospholipid biosynthesis (CL(14:0/12:0(3-OH)/14:0/12:0(3-OH))) (PW001943); phospholipid biosynthesis (CL(14:0/15:0cyclo/17:0cycw7c/14:0) (PW001030); phospholipid biosynthesis (CL(15:0/10:0(3-OH)/15:0/10:0(3-OH))) (PW001945); phospholipid biosynthesis (CL(15:0/12:0(3-OH)/15:0/12:0(3-OH))) (PW001946); phospholipid biosynthesis (CL(15:0cyclo/10:0(3-OH)/15:0cyclo/10:0(3-OH))) (PW001948); phospholipid biosynthesis (CL(15:0cyclo/15:0cyclo/18:1(9Z)/16:0)) 1442599180 (PW002016); phospholipid biosynthesis (CL(16:0/10:0(3-OH)/16:0/10:0(3-OH))) (PW001949); phospholipid biosynthesis (CL(16:0/14:0(3-OH)/16:0/14:0(3-OH))) (PW001951); phospholipid biosynthesis (CL(16:0/16:0/16:0/16:0)) (PW002010); phospholipid biosynthesis (CL(16:1(9Z)/14:0(3-OH)/16:1(9Z)/14:0(3-OH))) (PW001958); phospholipid biosynthesis (CL(16:1(9Z)/19:0cycv8c/16:1(9Z)/19:0cycv8c)) (PW002017); phospholipid biosynthesis (CL(17:0cycw7c/10:0(3-OH)/17:0cycw7c/10:0(3-OH))) (PW001967); phospholipid biosynthesis (CL(17:0cycw7c/12:0(3-OH)/17:0cycw7c/12:0(3-OH))) (PW001970); phospholipid biosynthesis (CL(17:0cycw7c/19:iso/17:0cycw7c/19:iso)) (PW001973); phospholipid biosynthesis (CL(18:1(11Z)/19:0/18:1(11Z)/19:0)) (PW001980); phospholipid biosynthesis (CL(18:1(9Z)/12:0(3-OH)/18:1(9Z)/12:0(3-OH))) (PW001982); phospholipid biosynthesis (CL(18:1(9Z)/15:0cyclo/14:0/15:0cyclo) 5) (PW001717); phospholipid biosynthesis (CL(18:1(9Z)/15:0cyclo/18:1(9Z)/15:0cyclo)) (PW001531); phospholipid biosynthesis (CL(18:1(9Z)/16:0/18:1(9Z)/16:0)) (PW001588); phospholipid biosynthesis (CL(18:1(9Z)/16:1(9Z)/18:1(9Z)/16:1(9Z))) (PW001621); phospholipid biosynthesis (CL(18:1(9Z)/18:1(9Z)/18:1(9Z)/19:0cycv8c)) (PW001026); phospholipid biosynthesis (CL(18:1(9Z)/18:1(9Z)/18:1(9Z)/19:0cycv8c)) 1440195714 (PW001034); phospholipid biosynthesis (CL(18:1(9Z)/18:1(9Z)/18:1(9Z)/19:0cycv8c)) 2 (PW001186); phospholipid biosynthesis (CL(18:1/18:1/18:1/18:1)) (PW001027); phospholipid biosynthesis (CL(19:0/16:1(9Z)/19:0/16:1(9Z))) (PW001985); phospholipid biosynthesis (CL(19:0/18:1(11Z)/19:0/18:1(11Z))) (PW001987); phospholipid biosynthesis (CL(19:0cycv8c/10:0(3-OH)/19:0cycv8c/10:0(3-OH))) (PW001991); phospholipid biosynthesis (CL(19:0cycv8c/12:0(3-OH)/19:0cycv8c/12:0(3-OH))) (PW001993); phospholipid biosynthesis (CL(19:1(9Z)/16:1(9Z)/19:1(9Z)/16:1(9Z))) (PW001995); phospholipid biosynthesis (CL(19:iso/10:0(3-OH)/19:iso/10:0(3-OH))) (PW001997); phospholipid biosynthesis (CL(19:iso/10:0/19:iso/10:0)) (PW001998); phospholipid biosynthesis (CL(19:iso/12:0(3-OH)/19:iso/12:0(3-OH))) (PW002000); phospholipid biosynthesis (CL(19:iso/12:0/19:iso/12:0)) (PW002001); phospholipid biosynthesis (CL(19:iso/14:0(3-OH)/19:iso/14:0(3-OH))) (PW002004); phospholipid biosynthesis (CL(19:iso/14:0/19:iso/14:0)) (PW002006); phospholipid biosynthesis (CL(19:iso/17:0cycw7c/19:0/19:0)) (PW002007); phospholipid biosynthesis (CL(19:iso/19:iso/19:iso/19:iso)) (PW002009); phospholipid biosynthesis CL(14:0/16:0/14:0/14:0) (PW001031); phospholipid biosynthesis CL(14:0/16:0/14:0/18:1(9Z)) (PW001033); phospholipid biosynthesis CL(14:0/16:0/14:0/19:0cycv8c) (PW001035); phospholipid biosynthesis CL(14:0/16:0/16:1(9Z)/14:0) (PW001036); phospholipid biosynthesis CL(14:0/16:0/18:1(9Z)/14:0) (PW001037); phospholipid biosynthesis CL(14:0/16:0/19:0cycv8c/14:0) (PW001038); phospholipid biosynthesis CL(14:0/16:1(9Z)/14:0/16:1(9Z)) (PW001039); phospholipid biosynthesis CL(14:0/16:1(9Z)/14:0/18:1(9Z)) (PW001040); phospholipid biosynthesis CL(14:0/16:1(9Z)/14:0/19:0cycv8c) (PW001041); phospholipid biosynthesis CL(14:0/16:1(9Z)/18:1(9Z)/14:0) (PW001042); phospholipid biosynthesis CL(14:0/16:1(9Z)/19:0cycv8c/14:0) (PW001043); phospholipid biosynthesis CL(14:0/18:1(9Z)/14:0/14:0) (PW001044); phospholipid biosynthesis CL(14:0/18:1(9Z)/14:0/18:1(9Z)) (PW001046); phospholipid biosynthesis CL(14:0/18:1(9Z)/14:0/19:0cycv8c) (PW001047); phospholipid biosynthesis CL(14:0/18:1(9Z)/17:0cycw7c/14:0) (PW001048); phospholipid biosynthesis CL(14:0/18:1(9Z)/19:0cycv8c/14:0) (PW001049); phospholipid biosynthesis CL(14:0/19:0cycv8c/14:0/17:0cycw7c) (PW001050); phospholipid biosynthesis CL(14:0/19:0cycv8c/14:0/19:0cycv8c) (PW001051); phospholipid biosynthesis CL(14:0/19:0cycv8c/17:0cycw7c/14:0) (PW001052); phospholipid biosynthesis CL(15:0cyclo/14:0/14:0/17:0cycw7c) (PW001053); phospholipid biosynthesis CL(15:0cyclo/14:0/16:1(9Z)/16:1(9Z)) (PW001054); phospholipid biosynthesis CL(15:0cyclo/14:0/19:0cycv8c/19:0cycv8c) (PW001058); phospholipid biosynthesis CL(15:0cyclo/15:0cyclo/16:0/16:1(9Z)) (PW001063); phospholipid biosynthesis CL(15:0cyclo/15:0cyclo/16:1(9Z)/16:1(9Z)) (PW001068); phospholipid biosynthesis CL(15:0cyclo/16:0/16:1(9Z)/16:1(9Z)) (PW001108); phospholipid biosynthesis CL(15:0cyclo/16:1(9Z)/14:0/16:1(9Z)) (PW001118); phospholipid biosynthesis CL(15:0cyclo/16:1(9Z)/15:0cyclo/16:1(9Z)) (PW001120); phospholipid biosynthesis CL(15:0cyclo/16:1(9Z)/16:1(9Z)/14:0) (PW001126); phospholipid biosynthesis CL(15:0cyclo/16:1(9Z)/16:1(9Z)/15:0cyclo) (PW001127); phospholipid biosynthesis CL(15:0cyclo/16:1(9Z)/16:1(9Z)/16:0) (PW001128); phospholipid biosynthesis CL(15:0cyclo/16:1(9Z)/16:1(9Z)/16:1(9Z)) (PW001129); phospholipid biosynthesis CL(15:0cyclo/16:1(9Z)/16:1(9Z)/18:1(9Z)) (PW001131); phospholipid biosynthesis CL(15:0cyclo/16:1(9Z)/16:1(9Z)/19:0cycv8c) (PW001132); phospholipid biosynthesis CL(15:0cyclo/16:1(9Z)/18:1(9Z)/16:1(9Z)) (PW001137); phospholipid biosynthesis CL(15:0cyclo/16:1(9Z)/19:0cycv8c/16:1(9Z)) (PW001140); phospholipid biosynthesis CL(15:0cyclo/17:0cycw7c/14:0/14:0) (PW001142); phospholipid biosynthesis CL(15:0cyclo/18:1(9Z)/16:1(9Z)/16:1(9Z)) (PW001167); phospholipid biosynthesis CL(15:0cyclo/18:1(9Z)/18:1(9Z)/19:0cycv8c) (PW001178); phospholipid biosynthesis CL(15:0cyclo/18:1(9Z)/19:0cycv8c/18:1(9Z)) (PW001180); phospholipid biosynthesis CL(15:0cyclo/19:0cycv8c/14:0/19:0cycv8c) (PW001183); phospholipid biosynthesis CL(15:0cyclo/19:0cycv8c/16:1(9Z)/16:1(9Z)) (PW001191); phospholipid biosynthesis CL(15:0cyclo/19:0cycv8c/18:1(9Z)/18:1(9Z)) (PW001196); phospholipid biosynthesis CL(16:0/14:0/14:0/14:0) (PW001204); phospholipid biosynthesis CL(16:0/14:0/14:0/16:0) (PW001205); phospholipid biosynthesis CL(16:0/14:0/14:0/16:1(9Z)) (PW001206); phospholipid biosynthesis CL(16:0/14:0/14:0/18:1(9Z)) (PW001207); phospholipid biosynthesis CL(16:0/14:0/14:0/19:0cycv8c) (PW001208); phospholipid biosynthesis CL(16:0/14:0/16:0/14:0) (PW001209); phospholipid biosynthesis CL(16:0/14:0/16:1(9Z)/14:0) (PW001213); phospholipid biosynthesis CL(16:0/14:0/19:0cycv8c/14:0) (PW001218); phospholipid biosynthesis CL(16:0/15:0cyclo/16:1(9Z)/16:1(9Z)) (PW001235); phospholipid biosynthesis CL(16:0/16:1(9Z)/16:1(9Z)/18:1(9Z)) (PW001313); phospholipid biosynthesis CL(16:0/16:1(9Z)/18:1(9Z)/16:1(9Z)) (PW001329); phospholipid biosynthesis CL(16:0/16:1(9Z)/19:0cycv8c/16:1(9Z)) (PW001336); phospholipid biosynthesis CL(16:0/18:1(9Z)/16:1(9Z)/16:1(9Z)) (PW001362); phospholipid biosynthesis CL(16:0/19:0cycv8c/14:0/14:0) (PW001382); phospholipid biosynthesis CL(16:0/19:0cycv8c/16:1(9Z)/16:1(9Z)) (PW001393); phospholipid biosynthesis CL(16:1(9Z)/14:0/14:0/16:1(9Z)) (PW001416); phospholipid biosynthesis CL(16:1(9Z)/14:0/14:0/18:1(9Z)) (PW001417); phospholipid biosynthesis CL(16:1(9Z)/14:0/14:0/19:0cycv8c) (PW001418); phospholipid biosynthesis CL(16:1(9Z)/14:0/16:1(9Z)/14:0) (PW001419); phospholipid biosynthesis CL(16:1(9Z)/14:0/18:1(9Z)/14:0) (PW001425); phospholipid biosynthesis CL(16:1(9Z)/14:0/19:0cycv8c/14:0) (PW001429); phospholipid biosynthesis CL(16:1(9Z)/15:0cyclo/14:0/16:1(9Z)) (PW001437); phospholipid biosynthesis CL(16:1(9Z)/15:0cyclo/16:0/16:1(9Z)) (PW001449); phospholipid biosynthesis CL(16:1(9Z)/15:0cyclo/16:1(9Z)/14:0) (PW001450); phospholipid biosynthesis CL(16:1(9Z)/15:0cyclo/16:1(9Z)/15:0cyclo) (PW001451); phospholipid biosynthesis CL(16:1(9Z)/15:0cyclo/16:1(9Z)/16:0) (PW001452); phospholipid biosynthesis CL(16:1(9Z)/15:0cyclo/16:1(9Z)/16:1(9Z)) (PW001453); phospholipid biosynthesis CL(16:1(9Z)/15:0cyclo/16:1(9Z)/18:1(9Z)) (PW001455); phospholipid biosynthesis CL(16:1(9Z)/15:0cyclo/16:1(9Z)/19:0cycv8c) (PW001456); phospholipid biosynthesis CL(16:1(9Z)/15:0cyclo/18:1(9Z)/16:1(9Z)) (PW001461); phospholipid biosynthesis CL(16:1(9Z)/15:0cyclo/19:0cycv8c/16:1(9Z)) (PW001468); phospholipid biosynthesis CL(16:1(9Z)/16:0/16:1(9Z)/18:1(9Z)) (PW001489); phospholipid biosynthesis CL(16:1(9Z)/16:0/16:1(9Z)/19:0cycv8c) (PW001490); phospholipid biosynthesis CL(16:1(9Z)/16:0/18:1(9Z)/16:1(9Z)) (PW001503); phospholipid biosynthesis CL(16:1(9Z)/16:0/19:0cycv8c/16:1(9Z)) (PW001508); phospholipid biosynthesis CL(16:1(9Z)/16:1(9Z)/14:0/14:0) (PW001510); phospholipid biosynthesis CL(16:1(9Z)/16:1(9Z)/14:0/15:0cyclo) (PW001511); phospholipid biosynthesis CL(16:1(9Z)/16:1(9Z)/14:0/18:1(9Z)) (PW001521); phospholipid biosynthesis CL(16:1(9Z)/16:1(9Z)/14:0/19:0cycv8c) (PW001522); phospholipid biosynthesis CL(16:1(9Z)/16:1(9Z)/16:1(9Z)/18:1(9Z)) (PW001525); phospholipid biosynthesis CL(16:1(9Z)/16:1(9Z)/16:1(9Z)/19:0cycv8c) (PW001526); phospholipid biosynthesis CL(16:1(9Z)/16:1(9Z)/18:1(9Z)/14:0) (PW001544); phospholipid biosynthesis CL(16:1(9Z)/16:1(9Z)/18:1(9Z)/15:0cyclo) (PW001545); phospholipid biosynthesis CL(16:1(9Z)/16:1(9Z)/18:1(9Z)/16:0) (PW001546); phospholipid biosynthesis CL(16:1(9Z)/16:1(9Z)/18:1(9Z)/16:1(9Z)) (PW001547); phospholipid biosynthesis CL(16:1(9Z)/16:1(9Z)/18:1(9Z)/18:1(9Z)) (PW001549); phospholipid biosynthesis CL(16:1(9Z)/16:1(9Z)/18:1(9Z)/19:0cycv8c) (PW001550); phospholipid biosynthesis CL(16:1(9Z)/16:1(9Z)/19:0cycv8c/14:0) (PW001551); phospholipid biosynthesis CL(16:1(9Z)/16:1(9Z)/19:0cycv8c/15:0cyclo) (PW001552); phospholipid biosynthesis CL(16:1(9Z)/16:1(9Z)/19:0cycv8c/16:0) (PW001553); phospholipid biosynthesis CL(16:1(9Z)/16:1(9Z)/19:0cycv8c/16:1(9Z)) (PW001554); phospholipid biosynthesis CL(16:1(9Z)/16:1(9Z)/19:0cycv8c/18:1(9Z)) (PW001556); phospholipid biosynthesis CL(16:1(9Z)/16:1(9Z)/19:0cycv8c/19:0cycv8c) (PW001557); phospholipid biosynthesis CL(16:1(9Z)/18:1(9Z)/14:0/14:0) (PW001571); phospholipid biosynthesis CL(16:1(9Z)/18:1(9Z)/14:0/16:1(9Z)) (PW001572); phospholipid biosynthesis CL(16:1(9Z)/18:1(9Z)/16:1(9Z)/14:0) (PW001574); phospholipid biosynthesis CL(16:1(9Z)/18:1(9Z)/16:1(9Z)/18:1(9Z)) (PW001576); phospholipid biosynthesis CL(16:1(9Z)/18:1(9Z)/16:1(9Z)/19:0cycv8c) (PW001589); phospholipid biosynthesis CL(16:1(9Z)/18:1(9Z)/18:1(9Z)/16:1(9Z)) (PW001602); phospholipid biosynthesis CL(16:1(9Z)/18:1(9Z)/19:0cycv8c/16:1(9Z)) (PW001606); phospholipid biosynthesis CL(16:1(9Z)/19:0cycv8c/14:0/14:0) (PW001615); phospholipid biosynthesis CL(16:1(9Z)/19:0cycv8c/14:0/16:1(9Z)) (PW001616); phospholipid biosynthesis CL(16:1(9Z)/19:0cycv8c/16:1(9Z)/14:0) (PW001624); phospholipid biosynthesis CL(16:1(9Z)/19:0cycv8c/16:1(9Z)/19:0cycv8c) (PW001626); phospholipid biosynthesis CL(16:1(9Z)/19:0cycv8c/19:0cycv8c/16:1(9Z)) (PW001641); phospholipid biosynthesis CL(17:0cycw7c/15:0cyclo/14:0/14:0) (PW001650); phospholipid biosynthesis I (18:0, 18:0) (PW001001); phospholipid biosynthesis I (CL(18:2(9Z,12Z)/18:2(9Z,12Z)/18:2(9Z,12Z)/18:2(9Z,12Z)) ) (PW001025); phospholipid biosynthesisCL(16:0/16:1(9Z)/16:1(9Z)/19:0cycv8c) (PW001314)

Reactions
Phosphatidylglycerol + CDP-diacylglycerol <=> Cardiolipin + Cytidine monophosphate
2 Phosphatidylglycerol <=> Cardiolipin + Glycerol
PS(14:0/18:1(11Z)) => Glycerol + a cardiolipin
PG(18:2(9Z,12Z)/18:2(9Z,12Z)) => CL(18:2(9Z,12Z)/18:2(9Z,12Z)/18:2(9Z,12Z)/18:2(9Z,12Z)) + Glycerol
PG(14:0/14:0) => Glycerol + cardiolipin (tetratetradecanoyl, n-C14:0)
2 PG(16:1(9Z)/16:1(9Z)) => Glycerol + cardiolipin (tetrahexadec-9-enoyl, n-C16:1)
PG(19:0cycv8c/19:iso) => Glycerol + CL(19:0cycv8c/19:0cycv8c/19:0cycv8c/19:0cycv8c)
2 PG(12:0/12:0) => Glycerol + cardiolipin (tetradodecanoyl, n-C12:0)
an L-1-phosphatidyl-glycerol <=> a cardiolipin + Glycerol
2 Phosphatidylglycerol => diphosphatidylglycerol + Glycerol

Metabolites
CL(10:0(3-OH)/10:0/10:0(3-OH)/10:0); CL(10:0(3-OH)/12:0(3-OH)/10:0(3-OH)/12:0(3-OH)); CL(10:0(3-OH)/12:0/10:0(3-OH)/12:0); CL(10:0(3-OH)/15:0cyclo/10:0(3-OH)/15:0cyclo); CL(10:0(3-OH)/16:0/10:0(3-OH)/16:0); CL(10:0(3-OH)/16:1(9Z)/10:0(3-OH)/16:1(9Z)); CL(10:0(3-OH)/17:0cycw7c/10:0(3-OH)/17:0cycw7c); CL(10:0(3-OH)/19:0cycv8c/10:0(3-OH)/19:0cycv8c); CL(10:0(3-OH)/19:iso/10:0(3-OH)/19:iso); CL(10:0/10:0(3-OH)/10:0/10:0(3-OH)); CL(10:0/12:0(3-OH)/10:0/12:0(3-OH)); CL(12:0(3-OH)/10:0(3-OH)/12:0(3-OH)/10:0(3-OH)); CL(12:0(3-OH)/10:0/12:0(3-OH)/10:0); CL(12:0(3-OH)/14:0(3-OH)/12:0(3-OH)/14:0(3-OH)); CL(12:0(3-OH)/14:0/12:0(3-OH)/14:0); CL(12:0(3-OH)/15:0/12:0(3-OH)/15:0); CL(12:0(3-OH)/15:0cyclo/12:0(3-OH)/15:0cyclo); CL(12:0(3-OH)/17:0cycw7c/12:0(3-OH)/17:0cycw7c); CL(12:0(3-OH)/18:1(9Z)/12:0(3-OH)/18:1(9Z)); CL(12:0(3-OH)/19:0cycv8c/12:0(3-OH)/19:0cycv8c); CL(12:0(3-OH)/19:iso/12:0(3-OH)/19:iso); CL(12:0/10:0(3-OH)/12:0/10:0(3-OH)); CL(12:0/14:0(3-OH)/12:0/14:0(3-OH)); CL(12:0/19:iso/12:0/19:iso); CL(14:0(3-OH)/12:0(3-OH)/14:0(3-OH)/12:0(3-OH)); CL(14:0(3-OH)/12:0/14:0(3-OH)/12:0); CL(14:0(3-OH)/16:1(9Z)/14:0(3-OH)/16:1(9Z)); CL(14:0(3-OH)/17:0cycw7c/14:0(3-OH)/17:0cycw7c); CL(14:0/12:0(3-OH)/14:0/12:0(3-OH)); CL(14:0/15:0cyclo/14:0/17:0cycw7c); CL(14:0/15:0cyclo/17:0cycw7c/14:0); CL(14:0/16:0/14:0/16:0); CL(14:0/16:0/14:0/16:1(9Z)); CL(14:0/16:0/14:0/18:1(9Z)); CL(14:0/16:0/14:0/19:0cycv8c); CL(14:0/16:0/16:1(9Z)/14:0); CL(14:0/16:0/18:1(9Z)/14:0); CL(14:0/16:0/19:0cycv8c/14:0); CL(14:0/16:1(9Z)/14:0/16:1(9Z)); CL(14:0/16:1(9Z)/14:0/18:1(9Z)); CL(14:0/16:1(9Z)/14:0/19:0cycv8c); CL(14:0/16:1(9Z)/18:1(9Z)/14:0); CL(14:0/16:1(9Z)/19:0cycv8c/14:0); CL(14:0/18:1(9Z)/14:0/14:0); CL(14:0/18:1(9Z)/14:0/17:0cycw7c); CL(14:0/18:1(9Z)/14:0/18:1(9Z)); CL(14:0/18:1(9Z)/14:0/19:0cycv8c); CL(14:0/18:1(9Z)/17:0cycw7c/14:0); CL(14:0/18:1(9Z)/19:0cycv8c/14:0); CL(14:0/19:0cycv8c/14:0/17:0cycw7c); CL(14:0/19:0cycv8c/14:0/19:0cycv8c); CL(14:0/19:0cycv8c/17:0cycw7c/14:0); CL(15:0/10:0(3-OH)/15:0/10:0(3-OH)); CL(15:0/12:0(3-OH)/15:0/12:0(3-OH)); CL(15:0cyclo/10:0(3-OH)/15:0cyclo/10:0(3-OH)); CL(15:0cyclo/14:0/14:0/17:0cycw7c); CL(15:0cyclo/14:0/16:1(9Z)/16:1(9Z)); CL(15:0cyclo/14:0/17:0cycw7c/14:0); CL(15:0cyclo/14:0/17:0cycw7c/17:0cycw7c); CL(15:0cyclo/14:0/18:1(9Z)/18:1(9Z)); CL(15:0cyclo/14:0/19:0cycv8c/19:0cycv8c); CL(15:0cyclo/15:0cyclo/14:0/16:0); CL(15:0cyclo/15:0cyclo/14:0/16:1(9Z)); CL(15:0cyclo/15:0cyclo/14:0/18:1(9Z)); CL(15:0cyclo/15:0cyclo/14:0/19:0cycv8c); CL(15:0cyclo/15:0cyclo/15:0cyclo/15:0cyclo); CL(15:0cyclo/15:0cyclo/15:0cyclo/18:1(9Z)); CL(15:0cyclo/15:0cyclo/15:0cyclo/19:0cycv8c); CL(15:0cyclo/15:0cyclo/16:0/14:0); CL(15:0cyclo/15:0cyclo/16:0/16:1(9Z)); CL(15:0cyclo/15:0cyclo/16:0/17:0cycw7c); CL(15:0cyclo/15:0cyclo/16:0/18:1(9Z)); CL(15:0cyclo/15:0cyclo/16:0/19:0cycv8c); CL(15:0cyclo/15:0cyclo/16:1(9Z)/14:0); CL(15:0cyclo/15:0cyclo/16:1(9Z)/16:0); CL(15:0cyclo/15:0cyclo/16:1(9Z)/16:1(9Z)); CL(15:0cyclo/15:0cyclo/16:1(9Z)/17:0cycw7c); CL(15:0cyclo/15:0cyclo/16:1(9Z)/18:1(9Z)); CL(15:0cyclo/15:0cyclo/16:1(9Z)/19:0cycv8c); CL(15:0cyclo/15:0cyclo/17:0cycw7c/16:0); CL(15:0cyclo/15:0cyclo/17:0cycw7c/16:1(9Z)); CL(15:0cyclo/15:0cyclo/17:0cycw7c/17:0cycw7c); CL(15:0cyclo/15:0cyclo/17:0cycw7c/18:1(9Z)); CL(15:0cyclo/15:0cyclo/17:0cycw7c/19:0cycv8c); CL(15:0cyclo/15:0cyclo/18:1(9Z)/14:0); CL(15:0cyclo/15:0cyclo/18:1(9Z)/15:0cyclo); CL(15:0cyclo/15:0cyclo/18:1(9Z)/16:0); CL(15:0cyclo/15:0cyclo/18:1(9Z)/16:1(9Z)); CL(15:0cyclo/15:0cyclo/18:1(9Z)/17:0cycw7c); CL(15:0cyclo/15:0cyclo/18:1(9Z)/18:1(9Z)); CL(15:0cyclo/15:0cyclo/18:1(9Z)/19:0cycv8c); CL(15:0cyclo/15:0cyclo/19:0cycv8c/14:0); CL(15:0cyclo/15:0cyclo/19:0cycv8c/15:0cyclo); CL(15:0cyclo/15:0cyclo/19:0cycv8c/16:0); CL(15:0cyclo/15:0cyclo/19:0cycv8c/16:1(9Z)); CL(15:0cyclo/15:0cyclo/19:0cycv8c/17:0cycw7c); CL(15:0cyclo/15:0cyclo/19:0cycv8c/18:1(9Z)); CL(15:0cyclo/15:0cyclo/19:0cycv8c/19:0cycv8c); CL(15:0cyclo/16:0/14:0/15:0cyclo); CL(15:0cyclo/16:0/15:0cyclo/14:0); CL(15:0cyclo/16:0/15:0cyclo/16:1(9Z)); CL(15:0cyclo/16:0/15:0cyclo/17:0cycw7c); CL(15:0cyclo/16:0/15:0cyclo/18:1(9Z)); CL(15:0cyclo/16:0/15:0cyclo/19:0cycv8c); CL(15:0cyclo/16:0/16:0/16:0); CL(15:0cyclo/16:0/16:0/16:1(9Z)); CL(15:0cyclo/16:0/16:0/17:0cycw7c); CL(15:0cyclo/16:0/16:0/18:1(9Z)); CL(15:0cyclo/16:0/16:0/19:0cycv8c); CL(15:0cyclo/16:0/16:1(9Z)/15:0cyclo); CL(15:0cyclo/16:0/16:1(9Z)/16:0); CL(15:0cyclo/16:0/16:1(9Z)/16:1(9Z)); CL(15:0cyclo/16:0/17:0cycw7c/15:0cyclo); CL(15:0cyclo/16:0/17:0cycw7c/16:0); CL(15:0cyclo/16:0/17:0cycw7c/17:0cycw7c); CL(15:0cyclo/16:0/18:1(9Z)/15:0cyclo); CL(15:0cyclo/16:0/18:1(9Z)/16:0); CL(15:0cyclo/16:0/18:1(9Z)/18:1(9Z)); CL(15:0cyclo/16:0/19:0cycv8c/15:0cyclo); CL(15:0cyclo/16:0/19:0cycv8c/16:0); CL(15:0cyclo/16:0/19:0cycv8c/19:0cycv8c); CL(15:0cyclo/16:1(9Z)/14:0/15:0cyclo); CL(15:0cyclo/16:1(9Z)/14:0/16:1(9Z)); CL(15:0cyclo/16:1(9Z)/15:0cyclo/14:0); CL(15:0cyclo/16:1(9Z)/15:0cyclo/16:1(9Z)); CL(15:0cyclo/16:1(9Z)/15:0cyclo/17:0cycw7c); CL(15:0cyclo/16:1(9Z)/15:0cyclo/18:1(9Z)); CL(15:0cyclo/16:1(9Z)/15:0cyclo/19:0cycv8c); CL(15:0cyclo/16:1(9Z)/16:0/16:0); CL(15:0cyclo/16:1(9Z)/16:0/16:1(9Z)); CL(15:0cyclo/16:1(9Z)/16:1(9Z)/14:0); CL(15:0cyclo/16:1(9Z)/16:1(9Z)/15:0cyclo); CL(15:0cyclo/16:1(9Z)/16:1(9Z)/16:0); CL(15:0cyclo/16:1(9Z)/16:1(9Z)/16:1(9Z)); CL(15:0cyclo/16:1(9Z)/16:1(9Z)/17:0cycw7c); CL(15:0cyclo/16:1(9Z)/16:1(9Z)/18:1(9Z)); CL(15:0cyclo/16:1(9Z)/16:1(9Z)/19:0cycv8c); CL(15:0cyclo/16:1(9Z)/17:0cycw7c/15:0cyclo); CL(15:0cyclo/16:1(9Z)/17:0cycw7c/16:1(9Z)); CL(15:0cyclo/16:1(9Z)/17:0cycw7c/17:0cycw7c); CL(15:0cyclo/16:1(9Z)/18:1(9Z)/15:0cyclo); CL(15:0cyclo/16:1(9Z)/18:1(9Z)/16:1(9Z)); CL(15:0cyclo/16:1(9Z)/18:1(9Z)/18:1(9Z)); CL(15:0cyclo/16:1(9Z)/19:0cycv8c/15:0cyclo); CL(15:0cyclo/16:1(9Z)/19:0cycv8c/16:1(9Z)); CL(15:0cyclo/16:1(9Z)/19:0cycv8c/19:0cycv8c); CL(15:0cyclo/17:0cycw7c/14:0/14:0); CL(15:0cyclo/17:0cycw7c/14:0/17:0cycw7c); CL(15:0cyclo/17:0cycw7c/15:0cyclo/17:0cycw7c); CL(15:0cyclo/17:0cycw7c/16:0/16:0); CL(15:0cyclo/17:0cycw7c/16:0/17:0cycw7c); CL(15:0cyclo/17:0cycw7c/16:1(9Z)/16:1(9Z)); CL(15:0cyclo/17:0cycw7c/16:1(9Z)/17:0cycw7c); CL(15:0cyclo/17:0cycw7c/17:0cycw7c/14:0); CL(15:0cyclo/17:0cycw7c/17:0cycw7c/15:0cyclo); CL(15:0cyclo/17:0cycw7c/17:0cycw7c/16:0); CL(15:0cyclo/17:0cycw7c/17:0cycw7c/16:1(9Z)); CL(15:0cyclo/17:0cycw7c/17:0cycw7c/17:0cycw7c); CL(15:0cyclo/17:0cycw7c/17:0cycw7c/18:1(9Z)); CL(15:0cyclo/17:0cycw7c/17:0cycw7c/19:0cycv8c); CL(15:0cyclo/17:0cycw7c/18:1(9Z)/17:0cycw7c); CL(15:0cyclo/17:0cycw7c/18:1(9Z)/18:1(9Z)); CL(15:0cyclo/17:0cycw7c/19:0cycv8c/17:0cycw7c); CL(15:0cyclo/18:1(9Z)/14:0/15:0cyclo); CL(15:0cyclo/18:1(9Z)/14:0/18:1(9Z)); CL(15:0cyclo/18:1(9Z)/15:0cyclo/14:0); CL(15:0cyclo/18:1(9Z)/15:0cyclo/17:0cycw7c); CL(15:0cyclo/18:1(9Z)/15:0cyclo/18:1(9Z)); CL(15:0cyclo/18:1(9Z)/15:0cyclo/19:0cycv8c); CL(15:0cyclo/18:1(9Z)/16:0/16:0); CL(15:0cyclo/18:1(9Z)/16:0/18:1(9Z)); CL(15:0cyclo/18:1(9Z)/16:1(9Z)/16:1(9Z)); CL(15:0cyclo/18:1(9Z)/16:1(9Z)/18:1(9Z)); CL(15:0cyclo/18:1(9Z)/17:0cycw7c/15:0cyclo); CL(15:0cyclo/18:1(9Z)/17:0cycw7c/17:0cycw7c); CL(15:0cyclo/18:1(9Z)/17:0cycw7c/18:1(9Z)); CL(15:0cyclo/18:1(9Z)/18:1(9Z)/14:0); CL(15:0cyclo/18:1(9Z)/18:1(9Z)/15:0cyclo); CL(15:0cyclo/18:1(9Z)/18:1(9Z)/16:0); CL(15:0cyclo/18:1(9Z)/18:1(9Z)/16:1(9Z)); CL(15:0cyclo/18:1(9Z)/18:1(9Z)/17:0cycw7c); CL(15:0cyclo/18:1(9Z)/18:1(9Z)/18:1(9Z)); CL(15:0cyclo/18:1(9Z)/18:1(9Z)/19:0cycv8c); CL(15:0cyclo/18:1(9Z)/19:0cycv8c/15:0cyclo); CL(15:0cyclo/18:1(9Z)/19:0cycv8c/18:1(9Z)); CL(15:0cyclo/18:1(9Z)/19:0cycv8c/19:0cycv8c); CL(15:0cyclo/19:0cycv8c/14:0/15:0cyclo); CL(15:0cyclo/19:0cycv8c/14:0/19:0cycv8c); CL(15:0cyclo/19:0cycv8c/15:0cyclo/14:0); CL(15:0cyclo/19:0cycv8c/15:0cyclo/17:0cycw7c); CL(15:0cyclo/19:0cycv8c/15:0cyclo/19:0cycv8c); CL(15:0cyclo/19:0cycv8c/16:0/16:0); CL(15:0cyclo/19:0cycv8c/16:0/19:0cycv8c); CL(15:0cyclo/19:0cycv8c/16:1(9Z)/16:1(9Z)); CL(15:0cyclo/19:0cycv8c/16:1(9Z)/19:0cycv8c); CL(15:0cyclo/19:0cycv8c/17:0cycw7c/15:0cyclo); CL(15:0cyclo/19:0cycv8c/17:0cycw7c/17:0cycw7c); CL(15:0cyclo/19:0cycv8c/18:1(9Z)/18:1(9Z)); CL(15:0cyclo/19:0cycv8c/18:1(9Z)/19:0cycv8c); CL(15:0cyclo/19:0cycv8c/19:0cycv8c/14:0); CL(15:0cyclo/19:0cycv8c/19:0cycv8c/15:0cyclo); CL(15:0cyclo/19:0cycv8c/19:0cycv8c/16:0); CL(15:0cyclo/19:0cycv8c/19:0cycv8c/16:1(9Z)); CL(15:0cyclo/19:0cycv8c/19:0cycv8c/18:1(9Z)); CL(15:0cyclo/19:0cycv8c/19:0cycv8c/19:0cycv8c); CL(16:0/10:0(3-OH)/16:0/10:0(3-OH)); CL(16:0/14:0(3-OH)/16:0/14:0(3-OH)); CL(16:0/14:0/14:0/16:0); CL(16:0/14:0/14:0/16:1(9Z)); CL(16:0/14:0/14:0/18:1(9Z)); CL(16:0/14:0/14:0/19:0cycv8c); CL(16:0/14:0/16:0/14:0); CL(16:0/14:0/16:1(9Z)/14:0); CL(16:0/14:0/16:1(9Z)/16:1(9Z)); CL(16:0/14:0/17:0cycw7c/17:0cycw7c); CL(16:0/14:0/18:1(9Z)/14:0); CL(16:0/14:0/18:1(9Z)/18:1(9Z)); CL(16:0/14:0/19:0cycv8c/14:0); CL(16:0/14:0/19:0cycv8c/19:0cycv8c); CL(16:0/15:0cyclo/14:0/15:0cyclo); CL(16:0/15:0cyclo/15:0cyclo/14:0); CL(16:0/15:0cyclo/15:0cyclo/16:1(9Z)); CL(16:0/15:0cyclo/15:0cyclo/17:0cycw7c); CL(16:0/15:0cyclo/15:0cyclo/18:1(9Z)); CL(16:0/15:0cyclo/15:0cyclo/19:0cycv8c); CL(16:0/15:0cyclo/16:0/16:0); CL(16:0/15:0cyclo/16:0/16:1(9Z)); CL(16:0/15:0cyclo/16:0/17:0cycw7c); CL(16:0/15:0cyclo/16:0/18:1(9Z)); CL(16:0/15:0cyclo/16:0/19:0cycv8c); CL(16:0/15:0cyclo/16:1(9Z)/15:0cyclo); CL(16:0/15:0cyclo/16:1(9Z)/16:0); CL(16:0/15:0cyclo/16:1(9Z)/16:1(9Z)); CL(16:0/15:0cyclo/17:0cycw7c/15:0cyclo); CL(16:0/15:0cyclo/17:0cycw7c/16:0); CL(16:0/15:0cyclo/17:0cycw7c/17:0cycw7c); CL(16:0/15:0cyclo/18:1(9Z)/15:0cyclo); CL(16:0/15:0cyclo/18:1(9Z)/16:0); CL(16:0/15:0cyclo/18:1(9Z)/18:1(9Z)); CL(16:0/15:0cyclo/19:0cycv8c/15:0cyclo)

Protein: Cardiolipin synthase (cls, b1249, UniProt P0A6H8); also called CL synthase (part 1 of 2)